Protein: rad31
Species: Schizosaccharomyces pombe
Database: Gene Ontology annotations (PomBase)
Regulator gene: SPAC4C5.04, E1 ubiquitin-activating protein Rad31

Targets (2):
- rad52 (SPAC30D11.10), DNA recombination mediator Rad52 (previously Rad22): target of SUMO activating enzyme activity, experiment, during or as part of protein sumoylation, PMID 11600706
- hus5 (SPAC30D11.13), small ubiquitin-like modifier-conjugating enzyme Hus5: target of SUMO activating enzyme activity, experiment, during or as part of protein sumoylation, PMID 15359282
